RHEA:41752: 1-hexadecanoyl-2-(9Z-octadecenoyl)-sn-glycero-3-phospho-L-serine + H2O = 1-hexadecanoyl-sn-glycero-3-phospho-L-serine + (9Z)-octadecenoate + H(+)

Left side:
- 1-hexadecanoyl-2-(9Z-octadecenoyl)-sn-glycero-3-phospho-L-serine [1-palmitoyl-2-oleoyl-sn-glycero-3-phosphoserine(1−)]: CHEBI:75029; formula C40H75NO10P, charge -1; SMILES CCCCCCCC/C=C\CCCCCCCC(=O)O[C@H](COC(=O)CCCCCCCCCCCCCCC)COP(=O)([O-])OC[C@H]([NH3+])C(=O)[O-]
- H2O [water]: CHEBI:15377; formula H2O, charge 0; SMILES O
Right side:
- 1-hexadecanoyl-sn-glycero-3-phospho-L-serine [1-palmitoyl-sn-glycero-3-phosphoserine(1−)]: CHEBI:75020; formula C22H43NO9P, charge -1; SMILES CCCCCCCCCCCCCCCC(=O)OC[C@@H](O)COP(=O)([O-])OC[C@H]([NH3+])C(=O)[O-]
- (9Z)-octadecenoate [oleate]: CHEBI:30823; formula C18H33O2, charge -1; SMILES CCCCCCCC/C=C\CCCCCCCC(=O)[O-]
- H(+) [hydron]: CHEBI:15378; formula H, charge 1; SMILES [H+]
Reaction SMILES (left to right): CCCCCCCC/C=C\CCCCCCCC(=O)O[C@H](COC(=O)CCCCCCCCCCCCCCC)COP(=O)([O-])OC[C@H]([NH3+])C(=O)[O-].[H]O[H]>>CCCCCCCCCCCCCCCC(=O)OC[C@@H](O)COP(=O)([O-])OC[C@H]([NH3+])C(=O)[O-].CCCCCCCC/C=C\CCCCCCCC(=O)[O-].[H+]
Status: approved, chemically balanced.

Enzymes curated in Swiss-Prot (12 proteins, 6 organisms):
- Homo sapiens (Human): PLA2G10, Group 10 secretory phospholipase A2 (O15496; physiological direction left-to-right; experimental; PMID:12359733); ABHD16A, Phosphatidylserine lipase ABHD16A (O95870; by similarity); PLA2G2F, Group IIF secretory phospholipase A2 (Q9BZM2; physiological direction left-to-right; experimental; PMID:11112443)
- Mus musculus (Mouse): Pla2g4b, Cytosolic phospholipase A2 beta (P0C871; physiological direction left-to-right; experimental; PMID:20705608); Pla2g10, Group 10 secretory phospholipase A2 (Q9QXX3; physiological direction left-to-right; experimental; PMID:12359733); Pla2g2f, Group IIF secretory phospholipase A2 (Q9QZT4; physiological direction left-to-right; by similarity); Abhd16a, Phosphatidylserine lipase ABHD16A (Q9Z1Q2; physiological direction left-to-right; experimental; PMID:25580854)
- Bos taurus (Bovine): ABHD16A, Phosphatidylserine lipase ABHD16A (Q1JPD2; by similarity)
- Macaca fascicularis (Crab-eating macaque) (Cynomolgus monkey): ABHD16A, Phosphatidylserine lipase ABHD16A (Q4R8P0; by similarity)
- Pongo abelii (Sumatran orangutan) (Pongo pygmaeus abelii): ABHD16A, Phosphatidylserine lipase ABHD16A (Q5R6S0; by similarity)
- Rattus norvegicus (Rat): Abhd16a, Phosphatidylserine lipase ABHD16A (Q6MG55; by similarity); Pla2g10, Group 10 secretory phospholipase A2 (Q9QZT3; physiological direction left-to-right; by similarity)

Literature: PMID:11112443, PMID:25580854
